# Stroma
Organism: Homo sapiens
Source: UniProt tissue, tissue

Members (7):
- GRHL2, HTRA3, PGR, PGRMC1, PGRMC2, PROK1, PROKR1